Relations of Homo sapiens HK2 in PathBank, through Pathway Commons
Pathway Commons derived these pairs by rule from the database's reactions. Any PMIDs belong to those reactions, and may not test the pair.

HK2 catalyses a step that precedes the step catalysed by ISYNA1 [PMID 2177945, 12941308, 15024000, 21177945].